NFATC4 (nuclear factor of activated T cells 4)
Homo sapiens, OmniPath curated transcription factor targets

Targets, with the resources that list them (3):
- PTGS2 (prostaglandin-endoperoxide synthase 2): CollecTRI, ExTRI, GEREDB, KEGG-MEDICUS, SIGNOR; PMID 16718377, 16803872, 21871017
- CXCL8 (C-X-C motif chemokine ligand 8): KEGG-MEDICUS
- GPC6 (glypican 6): CollecTRI, SIGNOR; PMID 21871017
